# Mupirocin
KEGG drug group DG00402

[Members]
- D01076  Mupirocin (USP/INN)  <US>
- D02195  Mupirocin calcium (USP); Mupirocin calcium hydrate (JP18)  <JP/US>

[Comment]
- ATC code: D06AX09 R01AX06
